Reaction: NADH (MNXM10) [side 1] + succinyl-CoA (MNXM1104774) [side 2] + CO2 (MNXM13) [side 2] = 2-oxoglutarate (MNXM1368744) [side 1] + CoA (MNXM727276) [side 1] + NAD(+) (MNXM8) [side 1]
Mass and charge balanced. Transport between compartments.

The same reaction in each source database:
- ModelSEED: NAD [inside] + CoA [inside] + 2-Oxoglutarate [inside] = NADH [inside] + CO2 [outside] + Succinyl-CoA [outside]

Names: AlphaKGDH

Source identifiers: ModelSEED rxn30621
MetaNetX MNXR179304
